GNL regulon
Arabidopsis thaliana, ATRM (Arabidopsis Transcriptional Regulatory Map)

Regulator gene: AT4G26150, cytokinin-responsive gata factor 1

Activated targets (4):
- PUP18 (AT1G57990), purine permease 18: PMID 18417639
- SAG13 (AT2G29350), senescence-associated gene 13: PMID 18417639
- MERI5B (AT4G30270), xyloglucan endotransglucosylase/hydrolase 24: PMID 18417639
- AT4G35770, Rhodanese/Cell cycle control phosphatase superfamily protein: PMID 18417639

Repressed targets (1):
- HXK1 (AT4G29130), hexokinase 1: PMID 18417639

Targets with both effects (2):
- MEE14 (AT2G15890), maternal effect embryo arrest 14: flower: R, leaf: A, PMID 18417639
- AtSTP13 (AT5G26340), Major facilitator superfamily protein: flower: R, leaf: A, PMID 18417639
